One subsystem of iSSON_1240, a genome-scale metabolic model of Shigella sonnei Ss046: 307 reactions and 206 genes (part 1 of 2).

1. 1,2 diacylglycerol transport via flipping (periplasm to cytoplasm, n-C12:0)
   1,2-Diacyl-sn-glycerol (didodecanoyl, n-C12:0) [periplasm] → 1,2-Diacyl-sn-glycerol (didodecanoyl, n-C12:0) [cytosol]

2. 1,2 diacylglycerol transport via flipping (periplasm to cytoplasm, n-C14:0)
   1,2-Diacyl-sn-glycerol (ditetradecanoyl, n-C14:0) [periplasm] → 1,2-Diacyl-sn-glycerol (ditetradecanoyl, n-C14:0) [cytosol]

3. 1,2 diacylglycerol transport via flipping (periplasm to cytoplasm, n-C14:1)
   1,2-Diacyl-sn-glycerol (ditetradec-7-enoyl, n-C14:1) [periplasm] → 1,2-Diacyl-sn-glycerol (ditetradec-7-enoyl, n-C14:1) [cytosol]

4. 1,2 diacylglycerol transport via flipping (periplasm to cytoplasm, n-C16:0)
   1,2-Diacyl-sn-glycerol (dihexadecanoyl, n-C16:0) [periplasm] → 1,2-Diacyl-sn-glycerol (dihexadecanoyl, n-C16:0) [cytosol]

5. 1,2 diacylglycerol transport via flipping (periplasm to cytoplasm, n-C16:1)
   1,2-Diacyl-sn-glycerol (dihexadec-9-enoyl, n-C16:1) [periplasm] → 1,2-Diacyl-sn-glycerol (dihexadec-9-enoyl, n-C16:1) [cytosol]

6. 1,2 diacylglycerol transport via flipping (periplasm to cytoplasm, n-C18:0)
   1,2-Diacyl-sn-glycerol (dioctadecanoyl, n-C18:0) [periplasm] → 1,2-Diacyl-sn-glycerol (dioctadecanoyl, n-C18:0) [cytosol]

7. 1,2 diacylglycerol transport via flipping (periplasm to cytoplasm, n-C18:1)
   1,2-Diacyl-sn-glycerol (dioctadec-11-enoyl, n-C18:1) [periplasm] → 1,2-Diacyl-sn-glycerol (dioctadec-11-enoyl, n-C18:1) [cytosol]

8. (R)-Propane-1,2-diol facilitated transport (periplasm)
   (R)-Propane-1,2-diol [periplasm] ⇌ (R)-Propane-1,2-diol [cytosol]

9. (S)-Propane-1,2-diol facilitated transport (periplasm)
   (S)-Propane-1,2-diol [periplasm] ⇌ (S)-Propane-1,2-diol [cytosol]

10. 1,4-alpha-D-glucan transport via ABC system (periplasm)
   1,4-alpha-D-glucan [periplasm] + ATP [cytosol] + H2O [cytosol] → 1,4-alpha-D-glucan [cytosol] + ADP [cytosol] + H+ [cytosol] + Phosphate [cytosol]
   Genes: malE [SSON_4212] and malF [SSON_4211] and malG [SSON_4210] and malK [SSON_4213]

11. 2,3-diaminopropionate transport in via proton symport
   2,3-diaminopropionate [periplasm] + H+ [periplasm] → 2,3-diaminopropionate [cytosol] + H+ [cytosol]

12. 2-Acyl-sn-glycero-3-phosphatidate (n-C12:0) transporter via facilitated diffusion (periplasm)
   2-dodecanoyl-sn-glycerol 3-phosphate [periplasm] → 2-dodecanoyl-sn-glycerol 3-phosphate [cytosol]
   Genes: ygeD [SSON_2995]

13. 2-Acyl-sn-glycero-3-phosphatidate (n-C14:0) transporter via facilitated diffusion (periplasm)
   2-tetradecanoyl-sn-glycerol 3-phosphate [periplasm] → 2-tetradecanoyl-sn-glycerol 3-phosphate [cytosol]
   Genes: ygeD [SSON_2995]

14. 2-Acyl-sn-glycero-3-phosphatidate (n-C14:1) transporter via facilitated diffusion (periplasm)
   2-tetradec-7-enoyl-sn-glycerol 3-phosphate [periplasm] → 2-tetradec-7-enoyl-sn-glycerol 3-phosphate [cytosol]
   Genes: ygeD [SSON_2995]

15. 2-Acyl-sn-glycero-3-phosphatidate (n-C16:0) transporter via facilitated diffusion (periplasm)
   2-hexadecanoyl-sn-glycerol 3-phosphate [periplasm] → 2-hexadecanoyl-sn-glycerol 3-phosphate [cytosol]
   Genes: ygeD [SSON_2995]

16. 2-Acyl-sn-glycero-3-phosphatidate (n-C16:1) transporter via facilitated diffusion (periplasm)
   2-hexadec-9-enoyl-sn-glycerol 3-phosphate [periplasm] → 2-hexadec-9-enoyl-sn-glycerol 3-phosphate [cytosol]
   Genes: ygeD [SSON_2995]

17. 2-Acyl-sn-glycero-3-phosphatidate (n-C18:0) transporter via facilitated diffusion (periplasm)
   2-octadecanoyl-sn-glycerol 3-phosphate [periplasm] → 2-octadecanoyl-sn-glycerol 3-phosphate [cytosol]
   Genes: ygeD [SSON_2995]

18. 2-Acyl-sn-glycero-3-phosphatidate (n-C18:1) transporter via facilitated diffusion (periplasm)
   2-octadec-11-enoyl-sn-glycerol 3-phosphate [periplasm] → 2-octadec-11-enoyl-sn-glycerol 3-phosphate [cytosol]
   Genes: ygeD [SSON_2995]

19. 2-Acyl-sn-glycero-3-phosphoethanolamine (n-C12:0) transporter via facilitated diffusion (periplasm)
   2-Acyl-sn-glycero-3-phosphoethanolamine (n-C12:0) [periplasm] → 2-Acyl-sn-glycero-3-phosphoethanolamine (n-C12:0) [cytosol]
   Genes: ygeD [SSON_2995]

20. 2-Acyl-sn-glycero-3-phosphoethanolamine (n-C14:0) transporter via facilitated diffusion (periplasm)
   2-Acyl-sn-glycero-3-phosphoethanolamine (n-C14:0) [periplasm] → 2-Acyl-sn-glycero-3-phosphoethanolamine (n-C14:0) [cytosol]
   Genes: ygeD [SSON_2995]

21. 2-Acyl-sn-glycero-3-phosphoethanolamine (n-C14:1) transporter via facilitated diffusion (periplasm)
   2-Acyl-sn-glycero-3-phosphoethanolamine (n-C14:1) [periplasm] → 2-Acyl-sn-glycero-3-phosphoethanolamine (n-C14:1) [cytosol]
   Genes: ygeD [SSON_2995]

22. 2-Acyl-sn-glycero-3-phosphoethanolamine (n-C16:0) transporter via facilitated diffusion (periplasm)
   2-Acyl-sn-glycero-3-phosphoethanolamine (n-C16:0) [periplasm] → 2-Acyl-sn-glycero-3-phosphoethanolamine (n-C16:0) [cytosol]
   Genes: ygeD [SSON_2995]

23. 2-Acyl-sn-glycero-3-phosphoethanolamine (n-C16:1) transporter via facilitated diffusion (periplasm)
   2-Acyl-sn-glycero-3-phosphoethanolamine (n-C16:1) [periplasm] → 2-Acyl-sn-glycero-3-phosphoethanolamine (n-C16:1) [cytosol]
   Genes: ygeD [SSON_2995]

24. 2-Acyl-sn-glycero-3-phosphoethanolamine (n-C18:0) transporter via facilitated diffusion (periplasm)
   2-Acyl-sn-glycero-3-phosphoethanolamine (n-C18:0) [periplasm] → 2-Acyl-sn-glycero-3-phosphoethanolamine (n-C18:0) [cytosol]
   Genes: ygeD [SSON_2995]

25. 2-Acyl-sn-glycero-3-phosphoethanolamine (n-C18:1) transporter via facilitated diffusion (periplasm)
   2-Acyl-sn-glycero-3-phosphoethanolamine (n-C18:1) [periplasm] → 2-Acyl-sn-glycero-3-phosphoethanolamine (n-C18:1) [cytosol]
   Genes: ygeD [SSON_2995]

26. 2-Acyl-sn-glycero-3-phosphoglycerol (n-C12:0) transporter via facilitated diffusion (periplasm)
   2-Acyl-sn-glycero-3-phosphoglycerol (n-C12:0) [periplasm] → 2-Acyl-sn-glycero-3-phosphoglycerol (n-C12:0) [cytosol]
   Genes: ygeD [SSON_2995]

27. 2-Acyl-sn-glycero-3-phosphoglycerol (n-C14:0) transporter via facilitated diffusion (periplasm)
   2-Acyl-sn-glycero-3-phosphoglycerol (n-C14:0) [periplasm] → 2-Acyl-sn-glycero-3-phosphoglycerol (n-C14:0) [cytosol]
   Genes: ygeD [SSON_2995]

28. 2-Acyl-sn-glycero-3-phosphoglycerol (n-C14:1) transporter via facilitated diffusion (periplasm)
   2-Acyl-sn-glycero-3-phosphoglycerol (n-C14:1) [periplasm] → 2-Acyl-sn-glycero-3-phosphoglycerol (n-C14:1) [cytosol]
   Genes: ygeD [SSON_2995]

29. 2-Acyl-sn-glycero-3-phosphoglycerol (n-C16:0) transporter via facilitated diffusion (periplasm)
   2-Acyl-sn-glycero-3-phosphoglycerol (n-C16:0) [periplasm] → 2-Acyl-sn-glycero-3-phosphoglycerol (n-C16:0) [cytosol]
   Genes: ygeD [SSON_2995]

30. 2-Acyl-sn-glycero-3-phosphoglycerol (n-C16:1) transporter via facilitated diffusion (periplasm)
   2-Acyl-sn-glycero-3-phosphoglycerol (n-C16:1) [periplasm] → 2-Acyl-sn-glycero-3-phosphoglycerol (n-C16:1) [cytosol]
   Genes: ygeD [SSON_2995]

31. 2-Acyl-sn-glycero-3-phosphoglycerol (n-C18:0) transporter via facilitated diffusion (periplasm)
   2-Acyl-sn-glycero-3-phosphoglycerol (n-C18:0) [periplasm] → 2-Acyl-sn-glycero-3-phosphoglycerol (n-C18:0) [cytosol]
   Genes: ygeD [SSON_2995]

32. 2-Acyl-sn-glycero-3-phosphoglycerol (n-C18:1) transporter via facilitated diffusion (periplasm)
   2-Acyl-sn-glycero-3-phosphoglycerol (n-C18:1) [periplasm] → 2-Acyl-sn-glycero-3-phosphoglycerol (n-C18:1) [cytosol]
   Genes: ygeD [SSON_2995]

33. 5-Dehydro-D-gluconate transport via proton symport, reversible (periplasm)
   5-Dehydro-D-gluconate [periplasm] + H+ [periplasm] ⇌ 5-Dehydro-D-gluconate [cytosol] + H+ [cytosol]
   Genes: idnT [SSON_4450]

34. 5-Methylthio-D-ribose transport via proton symport (periplasm)
   5-Methylthio-D-ribose [cytosol] + H+ [cytosol] → 5-Methylthio-D-ribose [periplasm] + H+ [periplasm]

35. 3-hydroxypropionate transport via proton symport (periplasm)
   3-Hydroxypropanoate [cytosol] + H+ [cytosol] → 3-Hydroxypropanoate [periplasm] + H+ [periplasm]

36. Acetoacetate transport via proton symport  (periplasm)
   Acetoacetate [periplasm] + H+ [periplasm] ⇌ Acetoacetate [cytosol] + H+ [cytosol]
   Genes: atoE [SSON_2282]

37. Acetaldehyde reversible transport (periplasm)
   Acetaldehyde [periplasm] ⇌ Acetaldehyde [cytosol]
   Genes: none (spontaneous)

38. N-Acetyl-D-glucosamine transport via PEP:Pyr PTS  (periplasm)
   N-Acetyl-D-glucosamine [periplasm] + Phosphoenolpyruvate [cytosol] → N-Acetyl-D-glucosamine 6-phosphate [cytosol] + Pyruvate [cytosol]
   Genes: (crr [SSON_2506] and ptsG [SSON_1121] and ptsH [SSON_2504] and ptsI [SSON_2505]) or (nagE [SSON_0633] and ptsH [SSON_2504] and ptsI [SSON_2505])

39. Pyruvate reversible transport via proton symport (periplasm)
   H+ [periplasm] + Pyruvate [periplasm] ⇌ H+ [cytosol] + Pyruvate [cytosol]

40. Adenosine transport in via proton symport (periplasm)
   Adenosine [periplasm] + H+ [periplasm] → Adenosine [cytosol] + H+ [cytosol]
   Genes: nupG [SSON_3232] or nupC [SSON_2485]

41. N-acetyl-D-mannosamine transport via PTS  (periplasm)
   N-Acetyl-D-mannosamine [periplasm] + Phosphoenolpyruvate [cytosol] → N-Acetyl-D-mannosamine 6-phosphate [cytosol] + Pyruvate [cytosol]
   Genes: manX [SSON_1343] and manY [SSON_1342] and manZ [SSON_1341] and ptsH [SSON_2504] and ptsI [SSON_2505]

42. Adenosylcobalamin transport via ABC system (periplasm)
   Adenosylcobalamin [periplasm] + ATP [cytosol] + H2O [cytosol] → Adenosylcobalamin [cytosol] + ADP [cytosol] + H+ [cytosol] + Phosphate [cytosol]
   Genes: btuC [SSON_1447] and btuD [SSON_1449] and yadT [SSON_0170]

43. N-acetylmuramate transport via PEP:Pyr PTS (periplasm)
   N-Acetylmuramate [periplasm] + Phosphoenolpyruvate [cytosol] → N-acetylmuramate 6-phosphate [cytosol] + Pyruvate [cytosol]
   Genes: crr [SSON_2506] and murP and ptsH [SSON_2504] and ptsI [SSON_2505]

44. N-acetylneuraminate proton symport (periplasm)
   N-Acetylneuraminate [periplasm] + H+ [periplasm] → N-Acetylneuraminate [cytosol] + H+ [cytosol]
   Genes: nanT [SSON_3365]

45. O-Acetyl-L-serine export via facilitated transport
   O-Acetyl-L-serine [cytosol] → O-Acetyl-L-serine [periplasm]
   Genes: yfiK [SSON_2704]

46. Acetate reversible transport via proton symport (periplasm)
   Acetate [periplasm] + H+ [periplasm] ⇌ Acetate [cytosol] + H+ [cytosol]

47. Na+/Acetate symport (periplasm)
   Acetate [periplasm] + Sodium [periplasm] → Acetate [cytosol] + Sodium [cytosol]
   Genes: yjcG [SSON_4249]

48. 2-oxoglutarate reversible transport via symport (periplasm)
   2-Oxoglutarate [periplasm] + H+ [periplasm] ⇌ 2-Oxoglutarate [cytosol] + H+ [cytosol]
   Genes: kgtP [SSON_2713]

49. D-alanyl-D-alanine (DalaDala) transport via ABC system (periplasm)
   D-Alanyl-D-alanine [periplasm] + ATP [cytosol] + H2O [cytosol] → ADP [cytosol] + D-Alanyl-D-alanine [cytosol] + H+ [cytosol] + Phosphate [cytosol]
   Genes: (SSON_1637 and SSON_1638 and SSON_1639 and SSON_1640 and SSON_1641) or (dppA [SSON_3846] and dppB [SSON_3847] and dppC [SSON_3848] and dppD [SSON_3849] and dppF [SSON_3850])

50. Adenine transport via proton symport (reversible) (periplasm)
   Adenine [periplasm] + H+ [periplasm] ⇌ Adenine [cytosol] + H+ [cytosol]
   Genes: yicE [SSON_3751] or yieG [SSON_3558]

51. L-alanine transport via ABC system (periplasm)
   L-Alanine [periplasm] + ATP [cytosol] + H2O [cytosol] → ADP [cytosol] + L-Alanine [cytosol] + H+ [cytosol] + Phosphate [cytosol]
   Genes: livF [SSON_3692] and livG [SSON_3693] and livH [SSON_3695] and livJ [SSON_3698] and livM [SSON_3694]

52. L-alanine transport in via proton symport (periplasm)
   L-Alanine [periplasm] + H+ [periplasm] ⇌ L-Alanine [cytosol] + H+ [cytosol]

53. L-alanine transport in via proton symport (periplasm)
   L-Alanine [periplasm] + H+ [periplasm] → L-Alanine [cytosol] + H+ [cytosol]
   Genes: cycA [SSON_4393]

54. Arbutin transport via PEP:Pyr PTS (periplasm)
   Arbutin [periplasm] + Phosphoenolpyruvate [cytosol] → Arbutin 6-phosphate [cytosol] + Pyruvate [cytosol]
   Genes: (bglF [SSON_3912] and ptsH [SSON_2504] and ptsI [SSON_2505]) or (ascF [SSON_2859] and ptsH [SSON_2504] and ptsI [SSON_2505])

55. L-ascorbate transport via PEP:Pyr PTS (periplasm)
   L-Ascorbate [periplasm] + Phosphoenolpyruvate [cytosol] → L-ascorbate-6-phosphate [cytosol] + Pyruvate [cytosol]
   Genes: ptsH [SSON_2504] and ptsI [SSON_2505] and ptxA [SSON_4377] and sgaB [SSON_4376] and ulaA

56. L-asparagine transport via ABC system (periplasm)
   L-Asparagine [periplasm] + ATP [cytosol] + H2O [cytosol] → ADP [cytosol] + L-Asparagine [cytosol] + H+ [cytosol] + Phosphate [cytosol]

57. L-asparagine reversible transport via proton symport (periplasm)
   L-Asparagine [periplasm] + H+ [periplasm] ⇌ L-Asparagine [cytosol] + H+ [cytosol]
   Genes: ansP [SSON_1680]

58. Arsenite efflux via ATP hydrolysis (periplasm), EC 3.6.3.16
   Arsenite [cytosol] + ATP [cytosol] + H2O [cytosol] → ADP [cytosol] + Arsenite [periplasm] + H+ [cytosol] + Phosphate [cytosol]
   Genes: arsB [SSON_3737]

59. L-aspartate transport via ABC system (periplasm), EC 3.6.3.21
   L-Aspartate [periplasm] + ATP [cytosol] + H2O [cytosol] → ADP [cytosol] + L-Aspartate [cytosol] + H+ [cytosol] + Phosphate [cytosol]
   Genes: ybeJ [SSON_0609] and gltJ [SSON_0608] and gltK [SSON_0607] and gltL [SSON_0606]

60. L-aspartate transport in via proton symport (periplasm)
   L-Aspartate [periplasm] + H+ [periplasm] ⇌ L-Aspartate [cytosol] + H+ [cytosol]

61. Aspartate transport via proton symport (2 H) (periplasm)
   L-Aspartate [periplasm] + 2 H+ [periplasm] → L-Aspartate [cytosol] + 2 H+ [cytosol]
   Genes: dctA [SSON_3863]

62. L-asparate transport via proton symport (3 H) (periplasm)
   L-Aspartate [periplasm] + 3 H+ [periplasm] → L-Aspartate [cytosol] + 3 H+ [cytosol]
   Genes: dcuA [SSON_4321] or dcuB [SSON_4300]

63. L-aspartate transport in via proton symport (periplasm)
   L-Aspartate [periplasm] + H+ [periplasm] → L-Aspartate [cytosol] + H+ [cytosol]
   Genes: gltP [SSON_4258]

64. Aerobactin transport via ABC system (periplasm)
   Aerobactin [periplasm] + ATP [cytosol] + H2O [cytosol] → ADP [cytosol] + Aerobactin [cytosol] + H+ [cytosol] + Phosphate [cytosol]
   Genes: fhuB [SSON_0165] and fhuC [SSON_0163] and fhuD [SSON_0164]

65. Beta-alanine transport in via proton symport (periplasm)
   Beta-Alanine [periplasm] + H+ [periplasm] → Beta-Alanine [cytosol] + H+ [cytosol]
   Genes: cycA [SSON_4393]

66. Biotin transport via proton symport (periplasm)
   Biotin [periplasm] + H+ [periplasm] → Biotin [cytosol] + H+ [cytosol]

67. Butanesulfonate transport via ABC system (periplasm)
   ATP [cytosol] + Butanesulfonate [periplasm] + H2O [cytosol] → ADP [cytosol] + Butanesulfonate [cytosol] + H+ [cytosol] + Phosphate [cytosol]
   Genes: (ycbO [SSON_0939] and ycbE [SSON_0936] and ycbM [SSON_0937]) or (tauA [SSON_0343] and tauB [SSON_0344] and tauC [SSON_0345])

68. Butyrate transport via proton symport, reversible (periplasm)
   Butyrate (n-C4:0) [periplasm] + H+ [periplasm] ⇌ Butyrate (n-C4:0) [cytosol] + H+ [cytosol]
   Genes: atoE [SSON_2282]

69. Chitobiose transport via PEP:Pyr PTS (periplasm)
   N,N'-diacetylchitobiose [periplasm] + Phosphoenolpyruvate [cytosol] → Diacetylchitobiose-6-phosphate [cytosol] + Pyruvate [cytosol]
   Genes: ptsI [SSON_2505]

70. Cobinamide transport via ABC system (uptake, periplasm), EC 3.6.3.33
   ATP [cytosol] + Cobinamide [periplasm] + H2O [cytosol] → ADP [cytosol] + Cobinamide [cytosol] + H+ [cytosol] + Phosphate [cytosol]
   Genes: btuC [SSON_1447] and btuD [SSON_1449] and yadT [SSON_0170]

71. Cob(1)alamin transport via ABC system (periplasm), EC 3.6.3.33
   ATP [cytosol] + Cob(I)alamin [periplasm] + H2O [cytosol] → ADP [cytosol] + Cob(I)alamin [cytosol] + H+ [cytosol] + Phosphate [cytosol]
   Genes: btuC [SSON_1447] and btuD [SSON_1449] and yadT [SSON_0170]

72. L-carnitine transport via ABC system (periplasm)
   ATP [cytosol] + L-Carnitine [periplasm] + H2O [cytosol] → ADP [cytosol] + L-Carnitine [cytosol] + H+ [cytosol] + Phosphate [cytosol]
   Genes: proV [SSON_2822] and proW [SSON_2823] and proX [SSON_2824]

73. L-carnitine outward transport (H+ antiport)
   L-Carnitine [periplasm] + H+ [periplasm] ⇌ L-Carnitine [cytosol] + H+ [cytosol]
   Genes: proP [SSON_4286]

74. CO2 transporter via diffusion (periplasm)
   CO2 [periplasm] ⇌ CO2 [cytosol]
   Genes: none (spontaneous)

75. Carnitine/butyrobetaine antiporter (periplasm)
   L-Carnitine [periplasm] + Gamma-butyrobetaine [cytosol] → L-Carnitine [cytosol] + Gamma-butyrobetaine [periplasm]
   Genes: caiT [SSON_0048]

76. L-Cysteinylglycine (Cys-Gly) transport via ABC system (periplasm)
   ATP [cytosol] + Cys Gly [periplasm] + H2O [cytosol] → ADP [cytosol] + Cys Gly [cytosol] + H+ [cytosol] + Phosphate [cytosol]
   Genes: dppA [SSON_3846] and dppB [SSON_3847] and dppC [SSON_3848] and dppD [SSON_3849] and dppF [SSON_3850]

77. Choline transport via ABC system (periplasm)
   ATP [cytosol] + Choline [periplasm] + H2O [cytosol] → ADP [cytosol] + Choline [cytosol] + H+ [cytosol] + Phosphate [cytosol]
   Genes: yehW [SSON_2185] and yehX [SSON_2186] and yehY [SSON_2187] and yehZ [SSON_2188]

78. Choline transport via proton symport (periplasm)
   Choline [periplasm] + H+ [periplasm] → Choline [cytosol] + H+ [cytosol]
   Genes: yeaV [SSON_1360]

79. Coprogen transport via ABC system (periplasm)
   ATP [cytosol] + Coprogen [periplasm] + H2O [cytosol] → ADP [cytosol] + Coprogen [cytosol] + H+ [cytosol] + Phosphate [cytosol]
   Genes: fhuB [SSON_0165] and fhuC [SSON_0163] and fhuD [SSON_0164]

80. Deoxyadenosine transport in via proton symport (periplasm)
   Deoxyadenosine [periplasm] + H+ [periplasm] → Deoxyadenosine [cytosol] + H+ [cytosol]
   Genes: nupG [SSON_3232] or nupC [SSON_2485]

81. D-alanine transport in via proton symport (periplasm)
   D-Alanine [periplasm] + H+ [periplasm] → D-Alanine [cytosol] + H+ [cytosol]
   Genes: cycA [SSON_4393]

82. Crotonobetaine transport via ABC system (periplasm)
   ATP [cytosol] + Crotonobetaine [periplasm] + H2O [cytosol] → ADP [cytosol] + Crotonobetaine [cytosol] + H+ [cytosol] + Phosphate [cytosol]
   Genes: proV [SSON_2822] and proW [SSON_2823] and proX [SSON_2824]

83. Cronobetaine outward transport (H+ antiport)
   Crotonobetaine [periplasm] + H+ [periplasm] ⇌ Crotonobetaine [cytosol] + H+ [cytosol]
   Genes: proP [SSON_4286]

84. M-diaminopimelic acid ABC transport (periplasm)
   Meso-2,6-Diaminoheptanedioate [periplasm] + ATP [cytosol] + H2O [cytosol] → Meso-2,6-Diaminoheptanedioate [cytosol] + ADP [cytosol] + H+ [cytosol] + Phosphate [cytosol]

85. Deoxyinosine transport in via proton symport (periplasm)
   Deoxyinosine [periplasm] + H+ [periplasm] → Deoxyinosine [cytosol] + H+ [cytosol]
   Genes: nupG [SSON_3232]

86. Deoxycytidine transport in via proton symport (periplasm)
   Deoxycytidine [periplasm] + H+ [periplasm] → Deoxycytidine [cytosol] + H+ [cytosol]
   Genes: nupC [SSON_2485] or nupG [SSON_3232]

87. 2-dehydro-3-deoxy-D-gluconate transport via proton symport, reversible (periplasm)
   2-Dehydro-3-deoxy-D-gluconate [periplasm] + H+ [periplasm] ⇌ 2-Dehydro-3-deoxy-D-gluconate [cytosol] + H+ [cytosol]
   Genes: kdgT [SSON_4079]

88. Deoxyguanosine transport in via proton symport (periplasm)
   Deoxyguanosine [periplasm] + H+ [periplasm] → Deoxyguanosine [cytosol] + H+ [cytosol]
   Genes: nupG [SSON_3232]

89. Dimethyl sulfoxide transport via diffusion (periplasm)
   Dimethyl sulfoxide [periplasm] ⇌ Dimethyl sulfoxide [cytosol]
   Genes: none (spontaneous)

90. Dihydroxyacetone transport via facilitated diffusion (periplasm)
   Dihydroxyacetone [periplasm] ⇌ Dihydroxyacetone [cytosol]

91. D-serine transport in via proton symport (periplasm)
   H+ [periplasm] + D-Serine [periplasm] → H+ [cytosol] + D-Serine [cytosol]
   Genes: cycA [SSON_4393]

92. Deoxyuridine transport in via proton symport (periplasm)
   Deoxyuridine [periplasm] + H+ [periplasm] → Deoxyuridine [cytosol] + H+ [cytosol]
   Genes: nupG [SSON_3232] or nupC [SSON_2485]

93. Ethanol reversible transport via diffusion (periplasm)
   Ethanol [periplasm] ⇌ Ethanol [cytosol]
   Genes: none (spontaneous)

94. Fructose-6-phosphate transport via phosphate antiport (periplasm)
   D-Fructose 6-phosphate [periplasm] + 2 Phosphate [cytosol] → D-Fructose 6-phosphate [cytosol] + 2 Phosphate [periplasm]
   Genes: uhpT [SSON_3620]

95. D-cysteine uptake via ABC system (periplasm)
   ATP [cytosol] + D-Cysteine [periplasm] + H2O [cytosol] → ADP [cytosol] + D-Cysteine [cytosol] + H+ [cytosol] + Phosphate [cytosol]

96. Formaldehyde transport via diffusion (periplasm)
   Formaldehyde [periplasm] ⇌ Formaldehyde [cytosol]
   Genes: none (spontaneous)

97. Ethanolamine transport in via proton symport
   Ethanolamine [periplasm] + H+ [periplasm] → Ethanolamine [cytosol] + H+ [cytosol]

98. Ethanesulfonate transport via ABC system (periplasm)
   ATP [cytosol] + Ethanesulfonate [periplasm] + H2O [cytosol] → ADP [cytosol] + Ethanesulfonate [cytosol] + H+ [cytosol] + Phosphate [cytosol]
   Genes: ycbO [SSON_0939] and ycbE [SSON_0936] and ycbM [SSON_0937]

99. Fructoselysine transport via proton symport (periplasm)
   Fructoselysine [periplasm] + H+ [periplasm] → Fructoselysine [cytosol] + H+ [cytosol]
   Genes: yhfM [SSON_3502]

100. Fructose transport via PEP:Pyr PTS (f6p generating) (periplasm)
   D-Fructose [periplasm] + Phosphoenolpyruvate [cytosol] → D-Fructose 6-phosphate [cytosol] + Pyruvate [cytosol]
   Genes: manX [SSON_1343] and manY [SSON_1342] and manZ [SSON_1341] and ptsH [SSON_2504] and ptsI [SSON_2505]

101. D-fructose transport via PEP:Pyr PTS (periplasm)
   D-Fructose [periplasm] + Phosphoenolpyruvate [cytosol] → D-Fructose 1-phosphate [cytosol] + Pyruvate [cytosol]
   Genes: fruA [SSON_2223] and fruB [SSON_2225] and ptsH [SSON_2504] and ptsI [SSON_2505]

102. Cytidine transport in via proton symport (periplasm)
   Cytidine [periplasm] + H+ [periplasm] → Cytidine [cytosol] + H+ [cytosol]
   Genes: nupC [SSON_2485] or nupG [SSON_3232]

103. L-fucose transport via proton symport (periplasm)
   L-Fucose [periplasm] + H+ [periplasm] ⇌ L-Fucose [cytosol] + H+ [cytosol]
   Genes: fucP [SSON_2958]

104. Fumarate transport via proton symport (2 H) (periplasm)
   Fumarate [periplasm] + 2 H+ [periplasm] → Fumarate [cytosol] + 2 H+ [cytosol]
   Genes: dctA [SSON_3863]

105. Fumarate transport via proton symport (3 H) (periplasm)
   Fumarate [periplasm] + 3 H+ [periplasm] → Fumarate [cytosol] + 3 H+ [cytosol]
   Genes: dcuA [SSON_4321] or dcuB [SSON_4300] or dcuC [SSON_0574]

106. Enterochelin transport (secretion)
   Enterochelin [cytosol] + H+ [periplasm] → Enterochelin [periplasm] + H+ [cytosol]
   Genes: ybdA [SSON_0542]

107. D-lactate transport via proton symport (periplasm)
   H+ [periplasm] + D-Lactate [periplasm] ⇌ H+ [cytosol] + D-Lactate [cytosol]
   Genes: lldP [SSON_3802]

108. Glucose-6-phosphate transport via phosphate antiport (periplasm)
   D-Glucose 6-phosphate [periplasm] + 2 Phosphate [cytosol] → D-Glucose 6-phosphate [cytosol] + 2 Phosphate [periplasm]
   Genes: uhpT [SSON_3620]

109. D-glucuronate transport via proton symport, reversible (periplasm)
   D-Glucuronate [periplasm] + H+ [periplasm] ⇌ D-Glucuronate [cytosol] + H+ [cytosol]
   Genes: kdgT [SSON_4079]

110. D-glucose transport via ABC system (periplasm), EC 3.6.3.17
   ATP [cytosol] + D-Glucose [periplasm] + H2O [cytosol] → ADP [cytosol] + D-Glucose [cytosol] + H+ [cytosol] + Phosphate [cytosol]
   Genes: mglA [SSON_2205] and mglB [SSON_2206] and mglC [SSON_2204]

111. D-glucose transport via PEP:Pyr PTS (periplasm)
   D-Glucose [periplasm] + Phosphoenolpyruvate [cytosol] → D-Glucose 6-phosphate [cytosol] + Pyruvate [cytosol]
   Genes: (crr [SSON_2506] and malX [SSON_1537] and ptsH [SSON_2504] and ptsI [SSON_2505]) or (crr [SSON_2506] and ptsG [SSON_1121] and ptsH [SSON_2504] and ptsI [SSON_2505]) or (manX [SSON_1343] and manY [SSON_1342] and manZ [SSON_1341] and ptsH [SSON_2504] and ptsI [SSON_2505])

112. Glycerol transport via channel (periplasm)
   Glycerol [cytosol] ⇌ Glycerol [periplasm]
   Genes: glpF [SSON_4096] (can also be spontaneous)

113. D-glucose transport in via proton symport (periplasm)
   D-Glucose [periplasm] + H+ [periplasm] → D-Glucose [cytosol] + H+ [cytosol]
   Genes: galP [SSON_3097]

114. Glycine transport in via proton symport (periplasm)
   Glycine [periplasm] + H+ [periplasm] → Glycine [cytosol] + H+ [cytosol]
   Genes: cycA [SSON_4393] or yeaV [SSON_1360]

115. Glycine transport in via proton symport (periplasm)
   Glycine [periplasm] + H+ [periplasm] ⇌ Glycine [cytosol] + H+ [cytosol]

116. L-glutamine transport via ABC system (periplasm), EC 3.6.3.21
   ATP [cytosol] + L-Glutamine [periplasm] + H2O [cytosol] → ADP [cytosol] + L-Glutamine [cytosol] + H+ [cytosol] + Phosphate [cytosol]
   Genes: glnH [SSON_0791] and glnP [SSON_0790] and glnQ [SSON_0789]

117. L-galactonate transport via proton symport (periplasm)
   L-Galactonate [periplasm] + H+ [periplasm] → L-Galactonate [cytosol] + H+ [cytosol]
   Genes: yjjL

118. L-glutamate transport via ABC system (periplasm), EC 3.6.3.21
   ATP [cytosol] + L-Glutamate [periplasm] + H2O [cytosol] → ADP [cytosol] + L-Glutamate [cytosol] + H+ [cytosol] + Phosphate [cytosol]
   Genes: ybeJ [SSON_0609] and gltJ [SSON_0608] and gltK [SSON_0607] and gltL [SSON_0606]

119. 4-aminobutyrate/glutamate antiport (periplasm)
   4-Aminobutanoate [cytosol] + L-Glutamate [periplasm] ⇌ 4-Aminobutanoate [periplasm] + L-Glutamate [cytosol]
   Genes: xasA [SSON_1632]

120. 4-aminobutyrate transport in via proton symport (periplasm)
   4-Aminobutanoate [periplasm] + H+ [periplasm] → 4-Aminobutanoate [cytosol] + H+ [cytosol]
   Genes: gabP [SSON_2807]

121. L-glutamate transport via proton symport, reversible (periplasm)
   L-Glutamate [periplasm] + H+ [periplasm] ⇌ L-Glutamate [cytosol] + H+ [cytosol]
   Genes: gltP [SSON_4258]

122. Na+/glutamate symport (periplasm)
   L-Glutamate [periplasm] + Sodium [periplasm] → L-Glutamate [cytosol] + Sodium [cytosol]
   Genes: gltS [SSON_3752]

123. D-galactonate transport via proton symport (periplasm)
   D-Galactonate [periplasm] + H+ [periplasm] → D-Galactonate [cytosol] + H+ [cytosol]
   Genes: dgoT [SSON_3642]

124. Glyceraldehyde facilitated diffusion (periplasm)
   D-Glyceraldehyde [periplasm] ⇌ D-Glyceraldehyde [cytosol]
   Genes: glpF [SSON_4096]

125. Glycine betaine transport via ABC system (periplasm)
   ATP [cytosol] + Glycine betaine [periplasm] + H2O [cytosol] → ADP [cytosol] + Glycine betaine [cytosol] + H+ [cytosol] + Phosphate [cytosol]
   Genes: yehW [SSON_2185] and yehX [SSON_2186] and yehY [SSON_2187] and yehZ [SSON_2188]

126. Glycine betaine transport via proton symport (periplasm)
   Glycine betaine [periplasm] + H+ [periplasm] → Glycine betaine [cytosol] + H+ [cytosol]
   Genes: yeaV [SSON_1360] or proP [SSON_4286]

127. Glycerol-3-phosphate : phosphate antiporter (periplasm)
   Glycerol 3-phosphate [periplasm] + Phosphate [cytosol] → Glycerol 3-phosphate [cytosol] + Phosphate [periplasm]
   Genes: glpT [SSON_2301]

128. Guanosine transport in via proton symport (periplasm)
   Guanosine [periplasm] + H+ [periplasm] → Guanosine [cytosol] + H+ [cytosol]
   Genes: nupG [SSON_3232]

129. D-glycerate transport via proton symport, reversible (periplasm)
   (R)-Glycerate [periplasm] + H+ [periplasm] ⇌ (R)-Glycerate [cytosol] + H+ [cytosol]
   Genes: SSON_2946 or yhaU [SSON_3282]

130. D-galactarte transport via proton symport, reversible (periplasm)
   D-Galactarate [periplasm] + H+ [periplasm] ⇌ D-Galactarate [cytosol] + H+ [cytosol]
   Genes: SSON_2946 or yhaU [SSON_3282]

131. Glycolate transport via proton symport, reversible (periplasm)
   Glycolate [periplasm] + H+ [periplasm] ⇌ Glycolate [cytosol] + H+ [cytosol]
   Genes: lldP [SSON_3802]

132. Glycolate transport via sodium symport (periplasm)
   Glycolate [periplasm] + Sodium [periplasm] → Glycolate [cytosol] + Sodium [cytosol]
   Genes: yjcG [SSON_4249]

133. H2O transport via diffusion (periplasm)
   H2O [periplasm] ⇌ H2O [cytosol]
   Genes: none (spontaneous)

134. H2s transport (periplasm)
   Hydrogen sulfide [cytosol] → Hydrogen sulfide [periplasm]
   Genes: none (spontaneous)

135. Hydrogen transport diffusion (periplasm)
   Hydrogen [periplasm] ⇌ Hydrogen [cytosol]
   Genes: none (spontaneous)

136. Guanine transport in via proton symport (periplasm)
   Guanine [periplasm] + H+ [periplasm] → Guanine [cytosol] + H+ [cytosol]
   Genes: yicE [SSON_3751]

137. Guanine transport via diffusion (periplasm)
   Guanine [periplasm] ⇌ Guanine [cytosol]

138. 3-hydroxycinnamic acid transport via proton symport, reversible (periplasm)
   3-hydroxycinnamic acid [periplasm] + H+ [periplasm] ⇌ 3-hydroxycinnamic acid [cytosol] + H+ [cytosol]
   Genes: mhpT [SSON_0332]

139. D-galactose transport via ABC system (periplasm), EC 3.6.3.17
   ATP [cytosol] + D-Galactose [periplasm] + H2O [cytosol] → ADP [cytosol] + D-Galactose [cytosol] + H+ [cytosol] + Phosphate [cytosol]
   Genes: (mglA [SSON_2205] and mglB [SSON_2206] and mglC [SSON_2204]) or (yjfF [SSON_4412] and ytfQ [SSON_4409] and ytfR [SSON_4410] and ytfT [SSON_4411])

140. D-galactose transport in via proton symport (periplasm)
   D-Galactose [periplasm] + H+ [periplasm] → D-Galactose [cytosol] + H+ [cytosol]
   Genes: galP [SSON_3097]

141. Hypoxanthine transport (periplasm)
   Hypoxanthine [periplasm] ⇌ Hypoxanthine [cytosol]

142. Hexanoate transport via proton symport, reversible (periplasm)
   H+ [periplasm] + Hexanoate (n-C6:0) [periplasm] ⇌ H+ [cytosol] + Hexanoate (n-C6:0) [cytosol]
   Genes: atoE [SSON_2282]

143. D-Glucosamine 6-phosphate transport via phosphate antiport (periplasm)
   D-Glucosamine 6-phosphate [periplasm] + 2 Phosphate [cytosol] → D-Glucosamine 6-phosphate [cytosol] + 2 Phosphate [periplasm]
   Genes: uhpT [SSON_3620]

144. L-histidine transport via ABC system (periplasm), EC 3.6.3.21
   ATP [cytosol] + H2O [cytosol] + L-Histidine [periplasm] → ADP [cytosol] + H+ [cytosol] + L-Histidine [cytosol] + Phosphate [cytosol]
   Genes: hisJ [SSON_2367] and hisM [SSON_2365] and hisP [SSON_2364] and hisQ [SSON_2366]

145. L-histidine reversible transport via proton symport (periplasm)
   H+ [periplasm] + L-Histidine [periplasm] ⇌ H+ [cytosol] + L-Histidine [cytosol]
   Genes: aroP [SSON_0120]

146. D-glucosamine transport via PEP:Pyr PTS (periplasm)
   D-Glucosamine [periplasm] + Phosphoenolpyruvate [cytosol] → D-Glucosamine 6-phosphate [cytosol] + Pyruvate [cytosol]
   Genes: manX [SSON_1343] and manY [SSON_1342] and manZ [SSON_1341] and ptsH [SSON_2504] and ptsI [SSON_2505]

147. L-idonate transport via proton symport, reversible (periplasm), EC 3.6.3
   H+ [periplasm] + L-Idonate [periplasm] ⇌ H+ [cytosol] + L-Idonate [cytosol]
   Genes: idnT [SSON_4450]

148. L-homoserineserine efflux via proton symport
   H+ [periplasm] + L-Homoserine [cytosol] → H+ [cytosol] + L-Homoserine [periplasm]
   Genes: ybiF [SSON_0793] or yigK [SSON_3998]

149. 3-(3-hydroxyphenyl)propionate transport via proton symport, reversible (periplasm)
   3-(3-hydroxy-phenyl)propionate [periplasm] + H+ [periplasm] ⇌ 3-(3-hydroxy-phenyl)propionate [cytosol] + H+ [cytosol]
   Genes: mhpT [SSON_0332]

150. L-isoleucine transport via ABC system (periplasm)
   ATP [cytosol] + H2O [cytosol] + L-Isoleucine [periplasm] → ADP [cytosol] + H+ [cytosol] + L-Isoleucine [cytosol] + Phosphate [cytosol]
   Genes: livF [SSON_3692] and livG [SSON_3693] and livH [SSON_3695] and livJ [SSON_3698] and livM [SSON_3694]

151. L-isoleucine reversible transport via proton symport (periplasm)
   H+ [periplasm] + L-Isoleucine [periplasm] ⇌ H+ [cytosol] + L-Isoleucine [cytosol]
   Genes: brnQ [SSON_0378]

152. Indole transport via proton symport, reversible (periplasm)
   H+ [periplasm] + Indole [periplasm] ⇌ H+ [cytosol] + Indole [cytosol]
   Genes: mtr [SSON_3307]

153. Inosine transport in via proton symport (periplasm)
   H+ [periplasm] + Inosine [periplasm] → H+ [cytosol] + Inosine [cytosol]
   Genes: nupG [SSON_3232]

154. KDO(2)-lipid IV A transport via ABC system (periplasm)
   ATP [cytosol] + H2O [cytosol] + KDO(2)-lipid IV(A) [cytosol] → ADP [cytosol] + H+ [cytosol] + KDO(2)-lipid IV(A) [periplasm] + Phosphate [cytosol]
   Genes: msbA [SSON_0916]

155. Isethionate transport via ABC system (periplasm)
   ATP [cytosol] + H2O [cytosol] + Isethionic acid [periplasm] → ADP [cytosol] + H+ [cytosol] + Isethionic acid [cytosol] + Phosphate [cytosol]
   Genes: (tauA [SSON_0343] and tauB [SSON_0344] and tauC [SSON_0345]) or (ycbO [SSON_0939] and ycbE [SSON_0936] and ycbM [SSON_0937])

156. L-lactate reversible transport via proton symport (periplasm)
   H+ [periplasm] + L-Lactate [periplasm] ⇌ H+ [cytosol] + L-Lactate [cytosol]
   Genes: lldP [SSON_3802]

157. L-alanyl-D-glutamate transport in via proton symport (periplasm)
   L-alanine-D-glutamate [periplasm] + H+ [periplasm] → L-alanine-D-glutamate [cytosol] + H+ [cytosol]
   Genes: ydgR [SSON_1524] or yhiP [SSON_3731] or yjdL [SSON_4307] or ybgH [SSON_0660]

158. L-alanyl-L-glutamate transport in via proton symport (periplasm)
   L-alanine-L-glutamate [periplasm] + H+ [periplasm] → L-alanine-L-glutamate [cytosol] + H+ [cytosol]
   Genes: ydgR [SSON_1524] or yhiP [SSON_3731] or yjdL [SSON_4307] or ybgH [SSON_0660]

159. Lactose transport via proton aniport (periplasm)
   H+ [periplasm] + Lactose [cytosol] → H+ [cytosol] + Lactose [periplasm]
   Genes: yeiO [SSON_2226] or yabM [SSON_0076] or ydeA [SSON_1600]

160. L-leucine transport via ABC system (periplasm)
   ATP [cytosol] + H2O [cytosol] + L-Leucine [periplasm] → ADP [cytosol] + H+ [cytosol] + L-Leucine [cytosol] + Phosphate [cytosol]
   Genes: (livF [SSON_3692] and livG [SSON_3693] and livH [SSON_3695] and livJ [SSON_3698] and livM [SSON_3694]) or (livF [SSON_3692] and livG [SSON_3693] and livH [SSON_3695] and livK [SSON_3696] and livM [SSON_3694])

Subsystem: Transport, Inner Membrane